Lactate
KEGG compound C01432
Also called: Lactic acid; 2-Hydroxypropanoic acid; 2-Hydroxypropionic acid

## Properties
- Formula: C3H6O3
- Exact mass: 90.0317
- Mol weight: 90.08

## Reactions
- Protein Nomega-(1-hydroxy-2-oxopropyl)-L-arginine + H2O <=> Protein-L-arginine + Lactate (R11562, EC 3.5.1.124)
- Protein N6-(1-hydroxy-2-oxopropyl)-L-lysine + H2O <=> Protein lysine + Lactate (R11563, EC 3.5.1.124)
- Protein S-(1-hydroxy-2-oxopropyl)-L-cysteine + H2O <=> [Protein]-L-cysteine + Lactate (R11564, EC 3.5.1.124)
- Lactate + 2 NAD+ + 2 Reduced ferredoxin <=> Pyruvate + 2 NADH + 2 Oxidized ferredoxin (R11676, EC 1.1.1.436)

## Comment
- Same as: D00111

## Cross-references
- CAS: 50-21-5
- PubChem: 4615
- NIKKAJI: J1.358G
